Overall results depicted in the networks of AA and glucose transporters and mTOR, Jak2-Stat5, insulin, and AMPK signaling with log2 fold change at 60 relative to −15 d postpartum
Gene Networks Driving Bovine Mammary Protein Synthesis During the Lactation Cycle. Massimo Bionaz, et al. Bioinform Biol Insights. 2011;5:83-98. PMC3118679, F7

Overall results depicted in the networks of AA and glucose transporters and mTOR, Jak2-Stat5, insulin, and AMPK signaling with log2 fold change at 60 relative to −15 d postpartum. The overall pathway was built using Ingenuity Pathway Analysis software. Grey-shaded objects denote measured genes with not significant change, red-shaded object denote up-regulation, and green-shaded objects down-regulation in expression at the considered days relative to −15 days in milk. Arrow denote relationships (P = phosphorylation, PP = protein-protein interaction, PR = protein-RNA interaction, E = effect on expression, A = activation). The expression of LALBA has been previously measured in the same samples. Dotted lines denote indirect effect. See caption for for detailed explanation.

Possible Homo sapiens genes, matched automatically to the figure's text: INSR, RS1, SLC1A1, PDK1, JAK2, GSK3A, LARS2, TP53, TSC1, TSC2, LALBA, CSN3, RHEB, EEF2, MAPK14, PIK3C3, EEF2K, ELF3, RPS6, EIF4E, RPL4, ELL, RPL22, RPL23
